Reaction: Peptides (MNXM588971) + 5-oxo-L-proline (MNXM722719) = 5-OXOPROLYL-PEPTIDE (MNXM738159) + H2O (WATER)
Not balanced or not checked.
Compounds:
- Peptides (MNXM588971; seedM:cpd27839), *, charge 0, SMILES [*]
- 5-oxo-L-proline (MNXM722719; chebi:58402), C5H6NO3, charge -1, SMILES O=C1CC[C@@H](C(=O)[O-])N1
- 5-OXOPROLYL-PEPTIDE (MNXM738159; seedM:cpd22155)
- H2O (WATER; mnx:WATER), H2O, charge 0, SMILES [H]O[H]

The same reaction in each source database:
- ModelSEED: H2O + 5-OXOPROLYL-PEPTIDE = 5-Oxoproline + Peptides

Names: pyrase; 5-oxoprolyl-peptidase; L-pyroglutamyl peptide hydrolase; L-pyrrolidonecarboxylate peptidase; PYROGLUTAMYL-PEPTIDASE-I-RXN.c; pyroglutamate aminopeptidase; pyroglutamidase; pyroglutamyl aminopeptidase; pyroglutamyl-peptidase I; pyrrolidone-carboxyl peptidase; pyrrolidone-carboxylate peptidase; pyrrolidonecarboxylyl peptidase; pyrrolidonyl peptidase
EC numbers: 3.4.19.3 (pyroglutamyl-peptidase I)
Source identifiers: ModelSEED rxn18075
MetaNetX MNXR174431
